Text mining of the figure suggests these Homo sapiens genes: PIK3R3, PIK3CG, TNFSF14, GRB14, BCR, PIK3R5, PIK3CD, PIK3R6, PIK3CB, PIK3R4, PIK3CA

Caption: Light-induced activation of PI3K. Grb14, an upstream regulator of IR, requires photobleaching of rhodopsin for membrane targeting. Grb14 protects light-dependent IR activation in rod photoreceptors against dephosphorylation by PTP1B. Our studies suggest that Grb14 translocates to photoreceptor outer segments after photobleaching of rhodopsin and protects IR phosphorylation in rod photoreceptor cells. Light-activated IR is subsequently associated with PI3K, a cell survival factor, and, thus, regulates the downstream survival pathway. R*, photoactivated rhodopsin; Grb14, growth factor receptor-bound protein 14; IR, insulin receptor; PTP1B, protein tyrosine phosphatase; Y-P, phosphotyrosine.
Paper: Phosphoinositide 3-kinase signaling in the vertebrate retina. Raju V. S. Rajala. J Lipid Res. 2010 Jan;51(1):4-22. PMC2789784, F3
Pathway figure: Light-induced activation of PI3K
